Pyruvate fermentation to lactate in Staphylococcus aureus (strain Mu50 / ATCC 700699)

Class: Fermentation

Sub-pathway: (S)-lactate from pyruvate
Step 1 of 1: L-lactate dehydrogenase 1, gene ldh1 (SAV0241), UniProt P65255, EC 1.1.1.27
  (S)-lactate + NAD(+) = pyruvate + NADH + H(+) [RHEA:23444]
  Location: Cytoplasm
  Evidence for the pathway: by sequence model
Step 1 of 1: L-lactate dehydrogenase 2, gene ldh2 (SAV2602), UniProt P65258, EC 1.1.1.27
  (S)-lactate + NAD(+) = pyruvate + NADH + H(+) [RHEA:23444]
  Location: Cytoplasm
  Evidence for the pathway: by sequence model
